Target: dihydrofolate reductase
Class: enzyme
Family: Nucleoside synthesis and metabolism; Oxidoreductases
Genes: human DHFR; mouse Dhfr; rat Dhfr

Ligands:
Approved drug: diflunisal (inhibitor, inhibition; pKi 4.5; human; This is well below the peak plasma diflunisal levels reached at typical clinically administered doses.)
Approved drug: methotrexate (inhibitor, inhibition, selective; pKi 8.9; human; PMID 7877140)
Approved drug: pemetrexed (inhibitor, inhibition; pKi 8.1; human; PMID 16078850, 9762351)
Approved drug: pralatrexate (inhibitor, inhibition; pKi 7.3; human; PMID 19221750)
Approved drug: trimetrexate (inhibitor, inhibition; pKi 7.9; human; PMID 7877140)
compound 9 [PMID: 15615544] (inhibitor, inhibition; pKi 10.5; human; PMID 15615544)
iclaprim (inhibitor, inhibition; pKi 6.1; human)